The mechanism of PD-1/PD-L1 pathway
Trends and advances in tumor immunology and lung cancer immunotherapy. Mohanad Aldarouish, et al. J Exp Clin Cancer Res. 2016;35:157. PMC5043622, F4

The mechanism of PD-1/PD-L1 pathway. Programmed cell death-1 (PD-1) receptor is expressed on the surface of activated T cells, B cells, monocytes, NK cells, and many TILs. Its ligand, PD-L1 is expressed on the surface of resting T cells, B cells, dendritic cells, macrophages, vascular endothelial cells, and pancreatic islet cells. The binding between PD-1 and PD-L1 leads to transmitting of an inhibitory signal into the T cell which reduces cytokine production and suppresses T-cell proliferation. PDL-1 is over expressed on tumor cells by which PD-1/PD-L1 interaction inhibits the proliferation, survival, and effector function of CTL and thus induces apoptosis of tumor-infiltrating T cells
